Osmoregulated periplasmic glucan (OPG) biosynthesis in Citrobacter koseri (strain ATCC BAA-895 / CDC 4225-83 / SGSC4696)

Class: Glycan metabolism

Member: Phosphoglycerol transferase I, gene mdoB (CKO_03440), UniProt A8AM07, EC 2.7.8.20
  a phosphatidylglycerol + a membrane-derived-oligosaccharide D-glucose = a 1,2-diacyl-sn-glycerol + a membrane-derived-oligosaccharide 6-(glycerophospho)-D-glucose.
  Location: Cell inner membrane; Multi-pass membrane protein
  Evidence for the pathway: by sequence model
Member: Glucans biosynthesis glucosyltransferase H, gene mdoH (CKO_02018), UniProt A8AI31, EC 2.4.1.-
  Location: Cell inner membrane; Multi-pass membrane protein
  Function: Involved in the biosynthesis of osmoregulated periplasmic glucans (OPGs).
  Evidence for the pathway: by sequence model
